Smarcb1 (MGI:MGI:1328366)
GO-CAM causal activity model. Organism: Mus musculus.

Annotated activities:
- Smarcb1 acts causally upstream of or within blastocyst development (results in development of inner cell mass) [PMID 11263494, PMID 11313485]
- Smarcb1 acts causally upstream of or within blastocyst hatching [PMID 11263494]
- Smarcb1 acts causally upstream of or within negative regulation of cell population proliferation [PMID 11313485]
- Smarcb1 acts causally upstream of or within single stranded viral RNA replication via double stranded DNA intermediate [GO_REF:0000008]
- Smarcb1 acts causally upstream of or within blastocyst development (results in development of trophectoderm) [PMID 11263494]
- Smarcb1 acts causally upstream of or within cell differentiation (occurs in liver; results in acquisition of features of hepatocyte) [PMID 16138077]
- Smarcb1 has protein binding; input Arid1a; occurs in embryo [PMID 16287714]
- Smarcb1 has protein binding; input Chfr [PMID 22285184]
- Smarcb1 has protein binding; input Smarca4; occurs in embryo [PMID 16287714]
- Smarcb1 has protein binding; input Smarce1; occurs in embryo [PMID 16287714]
- Smarcb1 has protein binding; input Smarcc1; occurs in embryo [PMID 16287714]
Other statements:
- Smarcb1 (located in XY body (part of testis)) [PMID 16787967]
- Smarcb1 (located in nucleus (part of Sertoli cell; part of gonad)) [PMID 16787967]
- Smarcb1 (located in nucleus (part of gonad; part of germ cell)) [PMID 16787967]
- Smarcb1 (located in nucleus (part of gonad; part of somatic stem cell)) [PMID 16787967]
- Smarcb1 (located in nucleus) [GO_REF:0000008]
- Smarcb1 (part of SWI/SNF complex (part of embryo)) [PMID 16287714]
- Smarcb1 (part of SWI/SNF complex) [GO_REF:0000008]
- Smarcb1 (part of SWI/SNF superfamily-type complex (part of head)) [PMID 24335282]
- Smarcb1 (part of SWI/SNF superfamily-type complex (part of heart)) [PMID 24335282]
- Smarcb1 (part of SWI/SNF superfamily-type complex (part of trunk)) [PMID 24335282]
- Smarcb1 (part of SWI/SNF superfamily-type complex) [PMID 12368262]